Regulator: sedoheptulose
Type: small molecule
Organism: Homo sapiens
Identifier: CHEBI:16802

Targets:
- sedoheptulose (small molecule) up-regulates the quantity of sedoheptulose 7-phosphate (small molecule) as its precursor. PMID 22682222